One subsystem of Oliveira2022 - GSM Model of the Xylella fastidiosa’s_iMS508 (BioModels MODEL2205020002), a genome-scale metabolic model of Xylella fastidiosa: 4 reactions.

- Strictosidine aglycone <=> Dialdehyde in the cytoplasmic. Strictosidineaglycone<=>Dialdehyde, no gene assigned.
- Dialdehyde + H+ <=> 4,21-Dehydrocorynantheine aldehyde + H2O in the cytoplasmic. Dialdehyde+H+<=>4,21-Dehydrocorynantheinealdehyde+H2O, no gene assigned.
- 4,21-Dehydrocorynantheine aldehyde <=> 4,21-Dehydrogeissoschizine in the cytoplasmic. 4,21-Dehydrocorynantheinealdehyde<=>4,21-Dehydrogeissoschizine, no gene assigned.
- 4,21-Dehydrogeissoschizine <=> Cathenamine + H+ in the cytoplasmic. 4,21-Dehydrogeissoschizine<=>Cathenamine+H+, no gene assigned.

Subsystem: Indole alkaloid biosynthesis